One subsystem of Published model iSS724, a genome-scale metabolic model of an organism that the file does not name: 1 reaction.
The model file names no subsystems; reactions are grouped by the subsystem or pathway that their identifiers have in BiGG, VMH, KEGG or MetaCyc, so a group may be only a fragment of its pathway.

1. Citrate synthase, EC 2.3.3.1, 2.3.3.16, 2.3.3.3
   ACCOAm + OAm → CITm + COAm  (cytoplasm)

Subsystem: Citric Acid Cycle